One subsystem of Published model mus_musculus, a genome-scale metabolic model of an organism that the file does not name: 17 reactions.
The model file names no subsystems; reactions are grouped by the subsystem or pathway that their identifiers have in BiGG, VMH, KEGG or MetaCyc, so a group may be only a fragment of its pathway.

reaction | equation | compartment | EC | gene rule | PMID
ATP:D-ribose 5-phosphotransferase | ATP + D-Ribose → ADP + D-Ribose 5-phosphate | cytosol | - | - | -
ATP:D-ribose-5-phosphate pyrophosphotransferase | ATP + D-Ribose 5-phosphate → AMP + 5-Phospho-alpha-D-ribose 1-diphosphate | cytosol | - | - | -
D-Ribose-5-phosphate ketol-isomerase | D-Ribose 5-phosphate ⇌ D-Ribulose 5-phosphate | cytosol | - | - | -
6-Phospho-D-gluconate:NADP+ 2-oxidoreductase (decarboxylating) | 6-Phospho-D-gluconate ⇌ NADPH + CO2 + H+ + D-Ribulose 5-phosphate | cytosol | - | - | -
D-Ribulose-5-phosphate 3-epimerase | D-Ribulose 5-phosphate ⇌ D-Xylulose 5-phosphate | cytosol | - | - | -
Sedoheptulose-7-phosphate:D-glyceraldehyde-3-phosphate | (2R)-2-Hydroxy-3-(phosphonooxy)-propanal + D-Sedoheptulose 7-phosphate ⇌ D-Ribose 5-phosphate + D-Xylulose 5-phosphate | cytosol | - | - | -
D-Ribose 1,5-phosphomutase | alpha-D-Ribose 1-phosphate ⇌ D-Ribose 5-phosphate | cytosol | - | - | -
beta-D-Fructose 6-phosphate:D-glyceraldehyde-3-phosphate | (2R)-2-Hydroxy-3-(phosphonooxy)-propanal + beta-D-Fructose 6-phosphate ⇌ D-Xylulose 5-phosphate + D-Erythrose 4-phosphate | cytosol | - | - | -
Sedoheptulose-7-phosphate:D-glyceraldehyde-3-phosphate | (2R)-2-Hydroxy-3-(phosphonooxy)-propanal + D-Sedoheptulose 7-phosphate ⇌ D-Erythrose 4-phosphate + beta-D-Fructose 6-phosphate | cytosol | - | - | -
beta-D-Glucose:NAD+ 1-oxoreductase | beta-D-Glucose → NADH + H+ + D-Glucono-1,5-lactone | cytosol | - | - | -
beta-D-Glucose:NADP+ 1-oxoreductase | beta-D-Glucose → NADPH + H+ + D-Glucono-1,5-lactone | cytosol | - | - | -
beta-D-Glucose-6-phosphate:NADP+ 1-oxoreductase | beta-D-Glucose 6-phosphate → NADPH + H+ + D-Glucono-1,5-lactone 6-phosphate | cytosol | - | - | -
6-Phospho-D-glucono-1,5-lactone lactonohydrolase | H2O + D-Glucono-1,5-lactone 6-phosphate → 6-Phospho-D-gluconate | cytosol | - | - | -
6-Phospho-2-dehydro-D-gluconate:NAD+ 2-oxidoreductase | 6-Phospho-D-gluconate → NADH + H+ + 6-Phospho-2-dehydro-D-gluconate | cytosol | - | - | -
2-Deoxy-D-ribose 1-phosphate 1,5-phosphomutase | 2-Deoxy-D-ribose 1-phosphate ⇌ 2-Deoxy-D-ribose 5-phosphate | cytosol | - | - | -
2-Deoxy-D-ribose-5-phosphate acetaldehyde-lyase | 2-Deoxy-D-ribose 5-phosphate ⇌ Acetaldehyde + (2R)-2-Hydroxy-3-(phosphonooxy)-propanal | cytosol | - | - | -
Deoxyribokinase | ADP + 2-Deoxy-D-ribose 5-phosphate ⇌ ATP + Deoxyribose | cytosol | - | - | -

Subsystem: Pentose phosphate pathway